Pathway figure: Proposed mechanisms of LPS-induced suppression of mitochondrial biogenesis in the renal cortex
Paper: Suppression of Mitochondrial Biogenesis through Toll-Like Receptor 4–Dependent Mitogen-Activated Protein Kinase Kinase/Extracellular Signal-Regulated Kinase Signaling in Endotoxin-Induced Acute Kidney Injury. Joshua A. Smith, et al. J Pharmacol Exp Ther. 2015 Feb;352(2):346-357. PMC4293437, Fig. 11
Candidate Homo sapiens genes, from OCR of the figure and alias matching: MAP2K2, MAPK3, TLR4, TNF, MAP3K8, IL1B, IRF6, PPARGC1A, MAP2K1, MAPK1

Caption: Proposed mechanisms of LPS-induced suppression of mitochondrial biogenesis in the renal cortex. Systemic LPS exposure leads to activation of TLR4, which, in turn, initiates signaling through the TPL-2/MEK/ERK pathway via phosphorylation (P). ERK1/2 activation contributes to multiple downstream effects of LPS, including renal dysfunction, suppression of PGC-1α, and subsequent mitochondrial biogenesis and production of proinflammatory cytokines, such as TNF-α and IL-1β. Disruption of PGC-1α and MB leads to progressive renal dysfunction and prevents recovery after sepsis-induced AKI (). TNF-α production also contributes to renal dysfunction and decreases PGC-1α transcription to further amplify LPS-mediated effects (; ).
